Organism: Saccharomyces cerevisiae S288C
Source: CYC2008 curated catalogue

Subunits:
IDH1
IDH2

Method: Two-hybrid
References: PMID 11042198

Complex: Isocitrate dehydrogenase